Biotransformation rule bt0271: 5-Oxo-1,2-campholide -> 2-Oxo-4,5,5-trimethylcyclopenenylacetate derivative (EAWAG-BBD)

Aerobic Likelihood: Very likely
EAWAG-BBD Reaction(s):
- 2,5-Diketocamphane (CC1(C)C2CC(=O)C1(C)CC2=O) + NADH + H+ + O2 => 2-Oxo-delta3-4,5,5-trimethylcyclopentenylacetate (CC1=CC(=O)C(CC([O-])=O)C1(C)C) + NAD+ + H2O; catalysed by 2,5-diketocamphane 1,2-monooxygenase (EC 1.14.13.162); via [5-Oxo-1,2-campholide]; rule bt0071: cyclic Ketone to cyclic Ester; reference: Jones KH, Smith RT, Trudgill PW. J Gen Microbiol (1993) 139(4): 797-805.
Comments:
Based on Jones et al., 1993